Pathway figure: Biosynthetic pathway for lipid IVAsynthesis in the P
Paper: Prediction of Selected Biosynthetic Pathways for the Lipopolysaccharide Components in Porphyromonas gingivalis. Wieslaw Swietnicki, et al. Pathogens. 2021 Mar;10(3):374. PMC8003790, Figure 2
Automatic matches of the figure's words to Homo sapiens gene names (unchecked): WDTC1

Caption: Biosynthetic pathway for lipid IVAsynthesis in the P. gingivalis W50 strain. The reactions are shown with detailed structures of substrates and products. Reconstruction and assignments were performed as described in the Materials and Methods section. The pathway enzymes (green) and genes (purple) are shown on the right, while EC numbers for the enzymes (blue) are shown on the left. Chemical compound names (red) are shown below the structures.
